Possible Homo sapiens genes, matched automatically to the figure's text: BCR, CD36, SYK, ZAP70, PLCG2
Possible Mus musculus genes, matched automatically to the figure's text: ag, Bcr, Cd36, Syk, Zap70, Plcg2, ras

Caption: PD-1 signaling in B cells and T cells. a In B cells, upon PD-1 activation, SHP-2 is recruited to the C-terminal of PD-1 and dephosphorylates downstream members of the BCR pathway (e.g., SyK, Igα/β), thereby disrupting the normal BCR response as well as inhibiting PLCγ2, ERK, and PI3K signaling. This PD-1 activation consequently reduces the stability of the immunological synapse as well as B cell cycle arrest and causes disorder of Ca2+ mobilization. b In T cells, when PD-1 combines with PD-L1, SHP-1/2 are recruited to the C-terminal of PD-1 immediately and dephosphorylate key signal transducers, including the ZAP70, CD3δ, and PI3K pathways, thus suppressing TCR-mediated cell proliferation and cytokine production
Paper: Role of the tumor microenvironment in PD-L1/PD-1-mediated tumor immune escape. Xianjie Jiang, et al. Mol Cancer. 2019;18:10. PMC6332843, F2
Pathway figure: PD-1 signaling in B cells and T cells
